# LexA regulon

Organism: Brevibacterium linens BL2
Source: RegPrecise 3
Regulator type: Transcription factor
Regulation mode: repressor
Size: 7 genes in 4 operons
Method: comparative genomics reconstruction; positions are relative to the first gene's start codon

Regulated operons:
Operon imuA-imuB-dnaE2
  Site: TAGAACACTAGTTCGA at -18 (score 4.8)
  imuA (BlinB01000045): Predicted RecA/RadA recombinase
  imuB (BlinB01000044): DNA polymerase-like protein PA0670
  dnaE2 (BlinB01000043): DNA polymerase III alpha subunit (EC 2.7.7.7)
Operon splB
  Site: TCGAACACGTGTTCGA at -24 (score 6)
  splB (BlinB01001502): DNA repair photolyase
Operon lexA
  Sites: TAGAACGTCTGTTCTA at -193 (score 4.9); TCGAACATTTATGCGA at -142 (score 5)
  lexA (BlinB01003436): SOS-response repressor and protease LexA (EC 3.4.21.88)
Operon Achl_2045-dnaE
  Site: TCGAACATTTGTTCGA at -33 (score 5.8)
  Achl_2045 (BlinB01003614): Conserved hypothetical protein
  dnaE (BlinB01003613): DNA polymerase III alpha subunit (EC 2.7.7.7)

Biological process: SOS response
Effector: DNA damage
Regulator family: LexA
Regulator locus tag: BlinB01003436
Regulog: LexA - Micrococcineae
